EHD2 (EH-domain containing 2)
Signalling relations curated in SPIKE. Organism: Homo sapiens.

Interacts with: AP2M1 (IP) [PMID 16713569]